Curated chemical-gene interactions, Comparative Toxicogenomics Database
Organism: Rattus norvegicus

Interactions in context:
- the compound inhibits the reaction [[lipopolysaccharide, Escherichia coli O111 B4 co-treated with Galactosamine] results in decreased expression of ALB protein] (PMID 35838105)
- the compound inhibits the reaction [[lipopolysaccharide, Escherichia coli O111 B4 co-treated with Galactosamine] results in decreased activity of CAT protein] (PMID 35838105)
- the compound inhibits the reaction [[lipopolysaccharide, Escherichia coli O111 B4 co-treated with Galactosamine] results in increased activity of CYP2E1 protein] (PMID 35838105)
- the compound inhibits the reaction [[lipopolysaccharide, Escherichia coli O111 B4 co-treated with Galactosamine] results in decreased activity of G6PD protein] (PMID 35838105)
- the compound inhibits the reaction [[lipopolysaccharide, Escherichia coli O111 B4 co-treated with Galactosamine] results in increased expression of GPT protein] (PMID 35838105)
- the compound inhibits the reaction [[lipopolysaccharide, Escherichia coli O111 B4 co-treated with Galactosamine] results in decreased activity of GSR protein] (PMID 35838105)
- the compound inhibits the reaction [[lipopolysaccharide, Escherichia coli O111 B4 co-treated with Galactosamine] results in increased activity of HMOX1 protein] (PMID 35838105)

Effects on cell and tissue processes:
- the compound inhibits the reaction [[[lipopolysaccharide, Escherichia coli O111 B4 co-treated with Galactosamine] affects bilirubin transport] which results in increased abundance of Bilirubin], in Serum (PMID 35838105)
- the compound inhibits the reaction [[[lipopolysaccharide, Escherichia coli O111 B4 co-treated with Galactosamine] affects cholesterol metabolic process] which results in increased abundance of Cholesterol], in Serum (PMID 35838105)
- the compound inhibits the reaction [[[lipopolysaccharide, Escherichia coli O111 B4 co-treated with Galactosamine] affects cholesterol metabolic process] which results in increased abundance of Cholesterol], in Kidney (PMID 35838105)
- the compound inhibits the reaction [[[lipopolysaccharide, Escherichia coli O111 B4 co-treated with Galactosamine] affects cholesterol metabolic process] which results in increased abundance of Cholesterol], in Liver (PMID 35838105)
- the compound inhibits the reaction [[[lipopolysaccharide, Escherichia coli O111 B4 co-treated with Galactosamine] affects creatinine metabolic process] which results in increased abundance of Creatinine], in Serum (PMID 35838105)
- the compound inhibits the reaction [[lipopolysaccharide, Escherichia coli O111 B4 co-treated with Galactosamine] results in increased DNA catabolic process], in Kidney (PMID 35838105)
- the compound inhibits the reaction [[lipopolysaccharide, Escherichia coli O111 B4 co-treated with Galactosamine] results in increased DNA catabolic process], in Liver (PMID 35838105)
- the compound inhibits the reaction [[lipopolysaccharide, Escherichia coli O111 B4 co-treated with Galactosamine] affects erythrocyte homeostasis], in Erythrocytes (PMID 35838105)
- the compound inhibits the reaction [[[lipopolysaccharide, Escherichia coli O111 B4 co-treated with Galactosamine] affects glucose metabolic process] which results in decreased abundance of Glucose], in Serum (PMID 35838105)
- the compound inhibits the reaction [[[lipopolysaccharide, Escherichia coli O111 B4 co-treated with Galactosamine] affects glutathione metabolic process] which results in decreased abundance of Glutathione], in Kidney (PMID 35838105)
- the compound inhibits the reaction [[[lipopolysaccharide, Escherichia coli O111 B4 co-treated with Galactosamine] affects glutathione metabolic process] which results in decreased abundance of Glutathione], in Liver (PMID 35838105)
- the compound inhibits the reaction [[lipopolysaccharide, Escherichia coli O111 B4 co-treated with Galactosamine] results in decreased glutathione peroxidase activity], in Kidney (PMID 35838105)
- the compound inhibits the reaction [[lipopolysaccharide, Escherichia coli O111 B4 co-treated with Galactosamine] results in decreased glutathione peroxidase activity], in Liver (PMID 35838105)
- the compound inhibits the reaction [[lipopolysaccharide, Escherichia coli O111 B4 co-treated with Galactosamine] results in decreased glutathione transferase activity], in Kidney (PMID 35838105)
- the compound inhibits the reaction [[lipopolysaccharide, Escherichia coli O111 B4 co-treated with Galactosamine] results in decreased glutathione transferase activity], in Liver (PMID 35838105)
- the compound inhibits the reaction [[[lipopolysaccharide, Escherichia coli O111 B4 co-treated with Galactosamine] affects glycogen metabolic process] which results in decreased abundance of Glycogen], in Liver (PMID 35838105)
- the compound inhibits the reaction [[[lipopolysaccharide, Escherichia coli O111 B4 co-treated with Galactosamine] affects heme metabolic process] which results in increased abundance of Heme], in Liver (PMID 35838105)
- the compound inhibits the reaction [[lipopolysaccharide, Escherichia coli O111 B4 co-treated with Galactosamine] affects hemoglobin metabolic process], in Blood (PMID 35838105)
- the compound inhibits the reaction [[lipopolysaccharide, Escherichia coli O111 B4 co-treated with Galactosamine] affects hemoglobin metabolic process], in Liver (PMID 35838105)
- the compound inhibits the reaction [[[lipopolysaccharide, Escherichia coli O111 B4 co-treated with Galactosamine] results in increased inflammatory response] which results in increased mononuclear cell migration], in Liver (PMID 35838105)
- the compound inhibits the reaction [[[lipopolysaccharide, Escherichia coli O111 B4 co-treated with Galactosamine] affects iron ion homeostasis] which results in increased abundance of Iron], in Liver (PMID 35838105)
- the compound inhibits the reaction [[[lipopolysaccharide, Escherichia coli O111 B4 co-treated with Galactosamine] affects lipid catabolic process] which results in increased abundance of Thiobarbituric Acid Reactive Substances], in Kidney (PMID 35838105)
- the compound inhibits the reaction [[[lipopolysaccharide, Escherichia coli O111 B4 co-treated with Galactosamine] affects lipid catabolic process] which results in increased abundance of Thiobarbituric Acid Reactive Substances], in Liver (PMID 35838105)
- the compound inhibits the reaction [[[lipopolysaccharide, Escherichia coli O111 B4 co-treated with Galactosamine] affects lipid catabolic process] which results in increased abundance of Thiobarbituric Acid Reactive Substances], in Liver, Microsomes (PMID 35838105)
- the compound inhibits the reaction [[lipopolysaccharide, Escherichia coli O111 B4 co-treated with Galactosamine] affects lymphocyte homeostasis], in Lymphocytes (PMID 35838105)
- the compound inhibits the reaction [[lipopolysaccharide, Escherichia coli O111 B4 co-treated with Galactosamine] affects monocyte homeostasis], in Monocytes (PMID 35838105)
- the compound inhibits the reaction [[lipopolysaccharide, Escherichia coli O111 B4 co-treated with Galactosamine] results in decreased superoxide dismutase activity], in Kidney (PMID 35838105)
- the compound inhibits the reaction [[lipopolysaccharide, Escherichia coli O111 B4 co-treated with Galactosamine] results in decreased superoxide dismutase activity], in Liver (PMID 35838105)
- the compound inhibits the reaction [[[lipopolysaccharide, Escherichia coli O111 B4 co-treated with Galactosamine] affects triglyceride metabolic process] which results in increased abundance of Triglycerides], in Serum (PMID 35838105)
- the compound inhibits the reaction [[[lipopolysaccharide, Escherichia coli O111 B4 co-treated with Galactosamine] affects triglyceride metabolic process] which results in increased abundance of Triglycerides], in Kidney (PMID 35838105)
- the compound inhibits the reaction [[[lipopolysaccharide, Escherichia coli O111 B4 co-treated with Galactosamine] affects triglyceride metabolic process] which results in increased abundance of Triglycerides], in Liver (PMID 35838105)
- the compound inhibits the reaction [[[lipopolysaccharide, Escherichia coli O111 B4 co-treated with Galactosamine] affects urate metabolic process] which results in increased abundance of Uric Acid], in Serum (PMID 35838105)
- the compound inhibits the reaction [[[lipopolysaccharide, Escherichia coli O111 B4 co-treated with Galactosamine] affects urea metabolic process] which results in increased abundance of Urea], in Serum (PMID 35838105)

Compound: purpurin anthraquinone (MeSH C511975)
